pyrrolidine-2,4-dicarboxylic acid
Mus musculus, Comparative Toxicogenomics Database, MeSH C083486

Effects on cell and tissue processes:
- pyrrolidine-2,4-dicarboxylic acid results in increased neuron death, in Cerebellum, Neurons, Cells, Cultured (PMID 27722792)
